Organism: Drosophila melanogaster (Fruit fly)

Member: Acyl-coenzyme A oxidase 1, gene Acox1, UniProt Q7KML2, EC 1.3.3.6
  a 2,3-saturated acyl-CoA + O2 => a (2E)-enoyl-CoA + H2O2 [RHEA:38959] PMID:32169171
  Cofactors: FAD
  Location: Peroxisome. Nucleus
  Evidence for the pathway: experimental (PMID:32169171)

Pathway: peroxisomal fatty acid beta-oxidation (lipid metabolism) in Drosophila melanogaster (Fruit fly).
